Protoheme biosynthesis in Sulfurimonas denitrificans (strain ATCC 33889 / DSM 1251) (Thiomicrospira denitrificans (strain ATCC 33889 / DSM 1251))

Class: Porphyrin-containing compound metabolism

Sub-pathway: protoheme from protoporphyrin-IX
Step 1 of 1: Ferrochelatase, gene hemH (Suden_0918), UniProt Q30S35, EC 4.98.1.1
  heme b + 2 H(+) = protoporphyrin IX + Fe(2+) [RHEA:22584]
  Location: Cytoplasm
  Evidence for the pathway: by sequence model
